Pargyline
Homo sapiens, Comparative Toxicogenomics Database, MeSH D010293

Pargyline results in decreased activity of protein:
- CYP2B6 (PMID 25656918)
- MAOB (PMID 27270453)

Interactions in context:
- Pargyline inhibits the reaction [CYP2B6 protein results in increased hydroxylation of Bupropion] (PMID 25656918)

Effects on cell and tissue processes:
- [Pargyline co-treated with Tolcapone co-treated with Levodopa] affects dopamine metabolic process, in Mesencephalon, Dopaminergic Neurons, Cell Line, Transformed (PMID 36614176)
- [[Pargyline co-treated with Tolcapone co-treated with Levodopa] affects dopamine metabolic process] which results in increased abundance of and results in increased secretion of Dopamine, in Mesencephalon, Dopaminergic Neurons, Cell Line, Transformed (PMID 36614176)
- [Pargyline co-treated with carbamylhydrazine] results in decreased hydrogen peroxide biosynthetic process, in Abdominal Fat (PMID 27475863)
